2-Keto-5-epi-valiolone
KEGG compound C17695

## Properties
* Formula: C7H10O6
* Exact mass: 190.0477
* Mol weight: 190.15

## Reactions
* 5-epi-Valiolone <=> 2-Keto-5-epi-valiolone (R11253)
* 2-Keto-5-epi-valiolone <=> 2-Amino-5-epi-valiolone (R11254)

## Pathways
* Acarbose and validamycin biosynthesis (map00525)
* Biosynthesis of secondary metabolites (map01110)

## Cross-references
* PubChem: 315431295
